Organism: Mus musculus

Receptors in cell-cell communication lists:
Adra2a (Alpha-2A adrenergic receptor): listed by OmniPath ligrecextra; PMID 32196115
G5E8D5: listed by OmniPath ligrecextra; PMID 32196115
Mtnr1a (Melatonin receptor type 1A): listed by OmniPath ligrecextra; PMID 32196115

Ligand: A0A140T8J4